Mechanistic pathways linking iron dysregulation to depression (for illustrative purposes only)
The Relationship Between Trace Elements and Depression. Yuanjian Zhong, et al. Nutrients. 2026 Feb;18(3). PMC12899835, F1

Mechanistic pathways linking iron dysregulation to depression (for illustrative purposes only). Iron deficiency impairs tyrosine and tryptophan hydroxylase activity, reducing dopamine (DA), norepinephrine (NE), and serotonin (5-HT) synthesis, leading to anhedonia and motivational deficits. Iron overload promotes reactive oxygen species (ROS) production, oxidative monoamine degradation, and activates stress- and inflammation-related pathways (p38 MAPK, JNK, NF-κB), causing neuronal dysfunction. As a critical component of mitochondrial Fe–S clusters and heme, iron imbalance disrupts oxidative phosphorylation (OXPHOS) and ATP generation, impairing synaptic plasticity in mood-regulating regions such as the hippocampus and prefrontal cortex. Chronic inflammation and HPA axis hyperactivation alter hepcidin–ferroportin and glucocorticoid receptor (GR) signaling, promoting glial iron accumulation and functional neuronal iron deficiency. Protective pathways including Nrf2–BDNF are suppressed under iron overload, whereas modulation of glial iron metabolism, anti-inflammatory polarization, or Nrf2 activation can restore iron homeostasis and ameliorate depressive-like behaviors. (Arrow definitions: Solid arrows indicate direct regulatory or causal relationships supported by relatively robust experimental evidence; bidirectional arrows represent reciprocal or feedback regulatory processes; T-shaped terminal lines indicate inhibitory or negative regulatory effects.)

Automatic matches of the figure's words to Homo sapiens gene names (unchecked): TH, FES, GCGR, BDNF
